iECDH10B_1368: Reactions with no subsystem
Organism: Escherichia coli str. K-12 substr. DH10B
3 reactions and 2 genes.

- 2-Octaprenyl-6-methoxy-1,4-benzoquinone + S-Adenosyl-L-methionine -> 2-Octaprenyl-3-methyl-6-methoxy-1,4-benzoquinone + S-Adenosyl-L-homocysteine + H+ in the cytosol. URFGTT (EC 2.1.1.163, 2.1.1.201), encoded by ubiE. Rhea 26464, 26463; KEGG R04990; MetaNetX MNXR105158.
- FAD + L-Malate -> FADH2 + Oxaloacetate in the cytosol. (S)-Malate:(acceptor) oxidoreductase (EC 1.1.5.4), encoded by mqo. Rhea 31291, 31292; KEGG R01257; MetaNetX MNXR97508.
- 2-Demethylmenaquinone 8 + S-Adenosyl-L-methionine -> S-Adenosyl-L-homocysteine + H+ + Menaquinone 8 in the cytosol. S-adenosylmethione:2-demethylmenaquinone methyltransferase, encoded by ubiE. MetaNetX MNXR95823.